Reaction: Diacylglycerol(plasmodium,C16:0,C16:0) + phosphate = Phosphatidic acid(plasmodium,C16:0,C16:0) + H2O
Not balanced or not checked.

The same reaction in each source database:
- BiGG: Phosphate + Diacylglycerol(plasmodium,C16:0,C16:0) = H2O H2O + Phosphatidic acid(plasmodium,C16:0,C16:0)

Names: Phosphatidic acid phosphatase(C16:0,C16:0)

Source identifiers: BiGG PPAP_16_0_16_1
MetaNetX MNXR162284
